Relations of Homo sapiens ANXA11 in Comparative Toxicogenomics Database, through Pathway Commons
Pathway Commons computed the links between genes from records about chemicals. Many just mean that two genes share a chemical or a treatment in the cited papers.

ANXA11 has its expression controlled by INS [PMID 28628672]; NOG [PMID 27188386].
ANXA11 has its state changed by ABCC1 [PMID 12018890, 23052202, 26598702]; AQP9 [PMID 15336539, 16968895, 19100828, 23563754, 25953102, 26598702]; CSF3 [PMID 22940758, 26598702]; OGA; SLC2A1 [PMID 17064664, 26598702].
ANXA11 is affected by (-)-epigallocatechin 3-gallate [PMID 31195006]; 2,2',4,4'-Tetrabromodiphenyl ether [PMID 31675489]; 2,3,7,8-tetrachlorodibenzodioxine [PMID 20106945, 21632981]; 2,4-dibromophenyl 2,4,6-tribromophenyl ether [PMID 31675489]; 2-amino-14,16-dimethyloctadecan-3-ol [PMID 32044396]; 3-isobutyl-1-methyl-7H-xanthine [PMID 28628672]; 4,4'-sulfonyldiphenol [PMID 34186270]; Arsenic Trioxide [PMID 26598702]; Bisphenol B [PMID 34186270]; N-methyl-4-phenylpyridinium [PMID 24810058]; Resveratrol [PMID 18089832]; aflatoxin B1 [PMID 30157460]; aldehyde [PMID 25014914]; all-trans-retinoic acid [PMID 16249480, 21934132, 33167477]; benzo[a]pyrene [PMID 27901495]; bisphenol A [PMID 31601247, 31629898, 31675489, 34186270]; bisphenol F [PMID 28628672, 34186270]; butanal [PMID 26079696]; cadmium dichloride [PMID 24527689]; caffeine [PMID 31195006]; carbamazepine [PMID 25979313]; cobalt dichloride [PMID 19320972, 19376846]; cyclosporin A [PMID 20106945]; decabromodiphenyl ether [PMID 31675489]; dexamethasone [PMID 28628672].
ANXA11 is affected by dicrotophos [PMID 28302478]; disodium selenite [PMID 18175754]; dorsomorphin [PMID 27188386]; entinostat [PMID 27188386]; enzyme inhibitor [PMID 23301498]; ethanol [PMID 28986285]; indometacin [PMID 28628672]; isobutanol [PMID 29432896]; ivermectin [PMID 32959892]; lithium chloride [PMID 23527032]; methylmercury chloride [PMID 23179753]; nickel atom [PMID 24768652, 25583101]; paracetamol [PMID 21420995]; pentanal [PMID 26079696]; phenol red [PMID 31629898]; phenylmercury acetate [PMID 26272509, 27188386]; propanal [PMID 26079696]; ribonucleotide; trichostatin A [PMID 24935251]; valproic acid [PMID 15345369, 23179753, 24383497, 24935251, 25979313, 26272509 and 2 more].